Reaction: NADH + cycloartenol + FERRICYTOCHROME-B5 + O2 = 30-hydroxycycloartenol + FERROCYTOCHROME-B5 + NAD(+) + H2O
Not balanced or not checked.

The same reaction in each source database:
- ModelSEED: NADH + O2 + H+ + Cycloartenol + FERRICYTOCHROME-B5 = H2O + NAD + 30-hydroxycycloartenol + FERROCYTOCHROME-B5

Names: RXN-11946.c
EC numbers: 1.14.13.-
Source identifiers: ModelSEED rxn22256
MetaNetX MNXR176221
